MNXR99801: reaction in the MetaNetX namespace

Reaction: UDP (MNXM1102128) + Lnl3fn3m2masn (MNXM164898) = UDP-alpha-D-galactose (MNXM1104754) + Nl3fn3m2masn (MNXM165016)
Not balanced or not checked.

The same reaction in each source database:
- BiGG G14N9g: H+ + UDP C9H11N2O12P2 + Lnl3fn3m2masn[g] = UDPgalactose + Nl3fn3m2masn[g]
